A KEGG ortholog group

## Diseases
Microphthalmia, syndromic (H02170)

## Functional classification
KEGG Orthology (KO) > Brite Hierarchies > Protein families: genetic information processing > Transcription factors
Transcription factors > Eukaryotic type > Helix-turn-helix > Homeo domain ANTP: NKL

Name of this ortholog: homeobox protein ventral anterior
KEGG ortholog K09318
Symbol: VAX

## Genes in model organisms
Homo sapiens (human): VAX1, VAX2
Mus musculus (house mouse): Vax1, Vax2
Rattus norvegicus (rat): Vax1, Vax2
Danio rerio (zebrafish): vax2, vax1

## References
Vacik T et al. A novel mechanism for the transcriptional regulation of Wnt signaling in development. Genes Dev 25:1783-95 (2011) doi:10.1101/gad.17227011
